Glycerophospholipid metabolism in Photorhabdus laumondii subsp. laumondii (strain DSM 15139 / CIP 105565 / TT01) (Photorhabdus luminescens subsp. laumondii)

Class: Membrane lipid metabolism

Member: Glycerol-3-phosphate dehydrogenase [NAD(P)+], gene gpsA (plu4838), UniProt Q7MY54, EC 1.1.1.94
  dihydroxyacetone phosphate + NADH + H(+) => sn-glycerol 3-phosphate + NAD(+) [RHEA:11092]
  dihydroxyacetone phosphate + NADPH + H(+) => sn-glycerol 3-phosphate + NADP(+) [RHEA:11096]
  Location: Cytoplasm
  Evidence for the pathway: by sequence model
